Rv3830c regulon
Mycobacterium tuberculosis H37Rv, CoryneRegNet 7

Regulator gene: TetR family transcriptional regulator

Activated targets (1):
Operon starting at Rv3827c
  - Rv3830c, TetR family transcriptional regulator: site GGCAGTGTTGCCGTC, experimental (Minch et al. 2015), PMID 25581030
